# menaquinone-9 beta-reductase
EC 1.3.99.38
Class: Oxidoreductases > Acting on the CH-CH group of donors > With unknown physiological acceptors
Systematic name: menaquinone-9 oxidoreductase (beta-dihydromenaquinone-9-forming)
Also called: MenJ

[Reaction]
- menaquinone-9 + reduced acceptor = beta-dihydromenaquinone-9 + acceptor

[Reactions in KEGG]
- Menaquinone-9 + Reduced acceptor <=> beta-Dihydromenaquinone-9 + Acceptor (R11654)

[Substrates]
- menaquinone-9; reduced acceptor

[Products]
- beta-dihydromenaquinone-9; acceptor

[Comment]
- The enzyme from the bacterium Mycobacterium tuberculosis reduces the beta-isoprene unit of menaquinone-9, forming the predominant form of menaquinone found in mycobacteria. Contains FAD.

[Orthologs]
- menaquinone-9 beta-reductase (menJ, K21401)

[History]
- EC 1.3.99.38 created 2017

[References]
- Upadhyay A et al. Partial Saturation of Menaquinone in Mycobacterium tuberculosis: Function and Essentiality of a Novel Reductase, MenJ. ACS Cent Sci 1:292-302 (2015) PMID:26436137
